Casp8: innate immunity interactions
Curated in InnateDB. Organism: Mus musculus.

- Casp8 interacts with Atg5 (physical association). anti tag coimmunoprecipitation, fibroblast, embryonic fibroblast cell line, PMID 18946037; affinity chromatography technology, PMID 22362782; affinity chromatography technology, PMID 18946037
- Casp8 interacts with Ripk1 (physical association). unspecified method, macrophage, bone marrow-derived macrophage, PMID 24799678
- Casp8 interacts with Tank (physical association). anti bait coimmunoprecipitation, fibroblast, embryo, PMID 21419663
- Casp8 interacts with Tnfaip8l2 (physical association). coimmunoprecipitation, macrophage, ascites, PMID 18455983; anti tag coimmunoprecipitation, PMID 18455983; anti bait coimmunoprecipitation, PMID 18455983
- Casp8 physically interacts with Traf6 (physical interaction). coimmunoprecipitation, B cell, B-cell lymphoma cell, PMID 16436380
- Cleavage reaction involving CTNNB1 and Casp8 (cleavage; CTNNB1 as enzyme, Casp8 as enzyme target). protease assay, PMID 10481058
- Cleavage reaction involving Casp8 and Il1b (cleavage reaction; Casp8 as enzyme, Il1b as enzyme target; Il1b dna). protease assay, PMID 18725521
- Cleavage reaction involving PARK2 and Casp8 (cleavage; Casp8 as enzyme, PARK2 as enzyme target). protease assay, embryonic kidney cell line, PMID 12692130
- Cleavage reaction involving PSEN1 and Casp8 (cleavage; Casp8 as enzyme, PSEN1 as enzyme target). protease assay, PMID 10069390
- Cleavage reaction involving PSEN2 and Casp8 (cleavage; Casp8 as enzyme, PSEN2 as enzyme target). protease assay, PMID 10069390
- Complex of 4 interactors (physical association). coimmunoprecipitation, fibroblast, PMID 15357952
- Fadd interacts with Casp8 (physical association). anti bait coimmunoprecipitation, liver, PMID 16469705; tandem affinity purification, fibroblast, embryonic fibroblast cell line, PMID 18946037; affinity chromatography technology, PMID 16469705; affinity chromatography technology, PMID 18946037
- Ikbkb interacts with Casp8 (physical association). coimmunoprecipitation, B cell, splenocyte, PMID 17213198
- MEN1 interacts with Casp8 (transcriptional regulation). chromatin immunoprecipitation assays, embryonic fibroblast cell line, PMID 17766243; pull down, PMID 17766243